MNXR162199: Phospholipase D (20:5(5Z,8Z,11Z,14Z,17Z)/18:1(9Z)) (phosphatidylethanolamine)

Reaction: 1-5,8,11,14,17-eicosapentaenoyl-2-9-octadecenoyl-sn-glycerol-3-phosphate (MNXM1093576) + ethanolamine (MNXM218) = Phosphatidylethanolamine(20:5(5Z,8Z,11Z,14Z,17Z)/18:1(9Z)) (MNXM1093903) + H2O (WATER)
Not balanced or not checked.

The same reaction in each source database:
- BiGG PLDPE_EPA_OLE_c (Phospholipase D (20:5(5Z,8Z,11Z,14Z,17Z)/18:1(9Z)) (phosphatidylethanolamine)): Ethanolamine + H+ + 1-5,8,11,14,17-eicosapentaenoyl-2-9-octadecenoyl-sn-glycerol-3-phosphate = H2O H2O + Phosphatidylethanolamine(20:5(5Z,8Z,11Z,14Z,17Z)/18:1(9Z))
